Bunaftine
Oryctolagus cuniculus, Comparative Toxicogenomics Database, MeSH D002035

Effects on cell and tissue processes:
- Bunaftine results in increased glycolytic process, in Heart (PMID 947206)
